hsa-miR-656-5p
Organism: Homo sapiens
Identifier: MIMAT0026627

Regulation collected from pathway and interaction resources:
1. HNF4A (Hepatocyte nuclear factor 4-alpha) induces transcription of hsa-miR-656-5p [TransmiR; PMID 23775631]